Organism: Salmonella enteritidis PT4 (strain P125109)

Sub-pathway: GMP from guanine
Step 1 of 1: Xanthine-guanine phosphoribosyltransferase, gene gpt (SEN0300), UniProt B5R4S1, EC 2.4.2.-, 2.4.2.22
  guanine + 5-phospho-alpha-D-ribose 1-diphosphate => GMP + diphosphate [RHEA:25424]
  xanthine + 5-phospho-alpha-D-ribose 1-diphosphate => XMP + diphosphate [RHEA:10800]
  hypoxanthine + 5-phospho-alpha-D-ribose 1-diphosphate => IMP + diphosphate [RHEA:17973]
  Cofactors: Mg(2+)
  Location: Cell inner membrane; Peripheral membrane protein
  Function: Purine salvage pathway enzyme that catalyzes the transfer of the ribosyl-5-phosphate group from 5-phospho-alpha-D-ribose 1-diphosphate (PRPP) to the N9 position of the 6-oxopurines guanine and xanthine to form the corresponding ribonucleotides GMP (guanosine 5'-monophosphate) and XMP (xanthosine 5'-monophosphate), with the release of PPi. To a lesser extent, also acts on hypoxanthine.
  Evidence for the pathway: by sequence model

Pathway: GMP biosynthesis via salvage pathway (purine metabolism) in Salmonella enteritidis PT4 (strain P125109).
